Left side:
- 1-O-dodecyl-2-acetyl-sn-glycero-3-phosphocholine [1-dodecyl-2-acetyl-sn-glycero-3-phosphocholine]: CHEBI:78103; formula C22H46NO7P, charge 0; SMILES CCCCCCCCCCCCOC[C@H](COP(=O)([O-])OCC[N+](C)(C)C)OC(C)=O
- H2O [water]: CHEBI:15377; formula H2O, charge 0; SMILES O
Right side:
- 1-O-dodecyl-sn-glycero-3-phosphocholine [1-dodecyl-sn-glycero-3-phosphocholine]: CHEBI:78104; formula C20H44NO6P, charge 0; SMILES CCCCCCCCCCCCOC[C@@H](O)COP(=O)([O-])OCC[N+](C)(C)C
- acetate: CHEBI:30089; formula C2H3O2, charge -1; SMILES CC(=O)[O-]
- H(+) [hydron]: CHEBI:15378; formula H, charge 1; SMILES [H+]
Reaction SMILES (left to right): CCCCCCCCCCCCOC[C@H](COP(=O)([O-])OCC[N+](C)(C)C)OC(C)=O.[H]O[H]>>CCCCCCCCCCCCOC[C@@H](O)COP(=O)([O-])OCC[N+](C)(C)C.CC(=O)[O-].[H+]
Status: approved, chemically balanced.

Enzymes curated in Swiss-Prot (5 proteins, 5 organisms):
- Homo sapiens (Human): PLA2G7, Platelet-activating factor acetylhydrolase (Q13093; physiological direction left-to-right; experimental; PMID:10504265)
- Bos taurus (Bovine): PLA2G7, Platelet-activating factor acetylhydrolase (Q28017; physiological direction left-to-right; by similarity)
- Canis lupus familiaris (Dog) (Canis familiaris): PLA2G7, Platelet-activating factor acetylhydrolase (Q28262; physiological direction left-to-right; by similarity)
- Cavia porcellus (Guinea pig): PLA2G7, Platelet-activating factor acetylhydrolase (P70683; physiological direction left-to-right; by similarity)
- Mus musculus (Mouse): Pla2g7, Platelet-activating factor acetylhydrolase (Q60963; physiological direction left-to-right; by similarity)

Literature: PMID:10504265

These participants make up RHEA:41372: 1-O-dodecyl-2-acetyl-sn-glycero-3-phosphocholine + H2O = 1-O-dodecyl-sn-glycero-3-phosphocholine + acetate + H(+)
Gene Ontology function: GO:0003847 1-alkyl-2-acetylglycerophosphocholine esterase activity
Specific form of: a 1-O-alkyl-2-acetyl-sn-glycero-3-phosphocholine + H2O = a 1-O-alkyl-sn-glycero-3-phosphocholine + acetate + H(+) (RHEA:17777)
